CLMAT3 (Homo sapiens): relations recorded in Comparative Toxicogenomics Database

CLMAT3 is affected by triclosan [PMID 30510588].